Organism: Thermoanaerobacter sp. (strain X514)

Sub-pathway: UMP from uracil
Step 1 of 1: Uracil phosphoribosyltransferase, gene upp (Teth514_0099), UniProt B0K1G2, EC 2.4.2.9
  UMP + diphosphate = 5-phospho-alpha-D-ribose 1-diphosphate + uracil [RHEA:13017]
  Cofactors: Mg(2+)
  Regulation: Allosterically activated by GTP.
  Function: Catalyzes the conversion of uracil and 5-phospho-alpha-D-ribose 1-diphosphate (PRPP) to UMP and diphosphate.
  Evidence for the pathway: by sequence model

Pathway: UMP biosynthesis via salvage pathway (pyrimidine metabolism) in Thermoanaerobacter sp. (strain X514).
